Curated lipid reactions of one Homo sapiens enzyme (SwissLipids):

- H2O + anandamide => ethanolamine + (5Z,8Z,11Z,14Z)-eicosatetraenoate [RHEA:26137]
- H2O + oleamide => (9Z)-octadecenoate + NH4+ [RHEA:26507]
- N-(9Z-octadecenoyl) ethanolamine + H2O => ethanolamine + (9Z)-octadecenoate [RHEA:45061]
- H2O + N-hexadecanoyl ethanolamine => hexadecanoate + ethanolamine [RHEA:45065]
- H2O + 2-(5Z,8Z,11Z,14Z)-eicosatetraenoylglycerol => (5Z,8Z,11Z,14Z)-eicosatetraenoate + glycerol + H+ [RHEA:26133]

The entry described above is FAAH (Fatty-acid amide hydrolase 1, O00519), Homo sapiens.